ALG5 (Homo sapiens): relations recorded in HumanCyc
The pairs below are inferred automatically from reactions and complexes. Any citations are for those, not for the pair itself.

ALG5 catalyses a step that follows the step catalysed by ALG10; ALG12; ALG3; ALG6; ALG8; ALG9; DOLK [PMID 10359825, 12213788, 17273964]; DOLPP1 [PMID 6243292, 10359825]; GALE [PMID 8280060, 9973283, 10359825, 10801319, 11117433, 15175331]; SLC35D2 [PMID 1730575, 3093474, 8280060, 10359825, 10393322, 15082721 and 2 more]; UGP2 [PMID 5348606, 5427280, 8280060, 8631325, 9119383, 10359825].
ALG5 catalyses a step that precedes the step catalysed by ALG10; ALG6; ALG8; NME1 [PMID 8280060, 9924799, 10359825]; NME2 [PMID 8280060, 9924799, 10359825]; NME2P1; NME3 [PMID 8280060, 10359825]; NME4 [PMID 9098850]; NME5; NME6 [PMID 8280060, 10359825]; NME7; RRM1 [PMID 8280060, 10359825, 14729598, 16376858]; RRM2 [PMID 8280060, 10359825, 14729598, 16376858]; RRM2B.
ALG5 controls consumption of UDP-alpha-D-glucose(2-); dolichyl phosphate.
ALG5 controls production of UDP(3-) [PMID 8280060, 10359825]; dolichyl beta-D-glucosyl phosphate(1-).